Candidate Homo sapiens genes, from OCR of the figure and alias matching: ID1, ID2, AFMID, KMO, KYNU, ACMSD
Candidate Mus musculus genes, from OCR of the figure and alias matching: Pd, Id1, Id2, Afmid, Kmo, Kynu, Acmsd

Caption: An overview of multiple steps involved in the kynurenine pathway, forming two significant metabolites: quinolinic acid and kynurenic acid. Legend: SCZ—schizophrenia, KYNU—kynureninase, IDO—indoleamine 2,3-dioxygenase, AFMID—arylformamidase, KMO—kynurenine 3-monooxygenase, KAT—kynurenine aminotransferase, PD—Parkinson’s disease, ACMSD—2-amino- 3-carboxymuconate-6-semialdehyde decarboxylase, CoA—coenzyme A, NAD+—nicotinamide adenine dinucleotide, TDO—tryptophan-2,3-dioxygenase.
Paper: The Footprint of Kynurenine Pathway in Neurodegeneration: Janus-Faced Role in Parkinson’s Disorder and Therapeutic Implications. Tapan Behl, et al. Int J Mol Sci. 2021 Jul;22(13):6737. PMC8268239, F1
Pathway figure: Footprint of Kynurenine Pathway in Neurodegeneration: Janus-Faced Role in Parkinson’s Disorder and Therapeutic Implications
